FGF8 signaling pathway(Xenopus) ( FGF signaling pathway )
Source: INOH, through Pathway Commons. Organism: Homo sapiens.
Genes (8): ARAF, BRAF, HRAS, KRAS, NRAS, RAF1, SOS1, SOS2
Small molecules (1): GTP
Pathway Commons derived these pairs by rule from the database's reactions. Any PMIDs belong to those reactions, and may not test the pair. Where INOH names a whole class, such as kinases, every member is listed, tested or not.

Network:
GTP affects ARAF [PMID 7758431, 11399424, 12461567, 15220003, 15221855, 15541651 and 5 more]; BRAF [PMID 1386920, 7758431, 8073291, 8601312, 9560161, 10976102 and 27 more]; RAF1 [PMID 1386920, 1639773, 1708096, 1990291, 1996324, 7758431 and 48 more].
HRAS changes the state of ARAF [PMID 7758431, 11399424, 12461567, 15220003, 15221855, 15541651 and 5 more]; BRAF [PMID 1386920, 7758431, 8073291, 8601312, 9560161, 11278445 and 39 more]; RAF1 [PMID 1386920, 1639773, 1708096, 1990291, 1996324, 7758431 and 49 more].
Each of KRAS, NRAS changes the state of ARAF [PMID 7758431, 11399424, 12461567, 15220003, 15221855, 15541651 and 5 more]; BRAF [PMID 1386920, 7758431, 8073291, 8601312, 9560161, 11278445 and 39 more]; RAF1 [PMID 1386920, 1639773, 1708096, 1990291, 1996324, 7758431 and 45 more].
SOS1 changes the state of HRAS [PMID 1371879, 1377053, 1379346, 1460037, 1532814, 1549362 and 261 more]; KRAS [PMID 1371879, 1377053, 1460037, 1532814, 1569084, 1604323 and 153 more]; NRAS [PMID 1371879, 1377053, 1460037, 1532814, 1569084, 1604323 and 150 more].
SOS2 changes the state of HRAS [PMID 7513258, 7629138, 7731718, 8387483, 8479541, 8490966 and 25 more]; KRAS, NRAS [PMID 10446041, 11399424, 12461567, 15082862, 15110798, 15179030 and 10 more].
Found in complexes with one another: HRAS, SOS1 [PMID 9690470, 12628188, 14681455, 15507210, 15689573, 24550516 and 1 more].
Found in complexes with one another: KRAS, SOS1 [PMID 15689573].
Found in complexes with one another: NRAS, SOS1 [PMID 15689573].
Found in complexes with one another: HRAS, SOS2 [PMID 15689573].
Found in complexes with one another: KRAS, SOS2 [PMID 15689573].
Found in complexes with one another: NRAS, SOS2 [PMID 15689573].